Relations of Homo sapiens TENT5A in Comparative Toxicogenomics Database, through Pathway Commons
Gene-to-gene relations here were derived automatically, often by joining two papers through a shared chemical. They need not mean that one gene acts on the other.

TENT5A has its expression controlled by NOG [PMID 27188386].
TENT5A is affected by 8-Br-cAMP [PMID 22079614]; N(alpha)-methyl-L-tryptophan [PMID 31054353]; Resveratrol [PMID 23557933]; Zinc deficiency [PMID 18593933, 22171008]; acrolein [PMID 32699268]; aflatoxin B1 [PMID 20106945, 21641981, 27153756]; all-trans-retinoic acid [PMID 15894607, 21934132, 33167477]; alpha-pinene [PMID 32699268]; amphotericin B [PMID 28534445]; arsenite(3-) [PMID 23974009]; benzo[a]pyrene [PMID 20106945, 21632981, 22316170, 26238291, 27901495, 32234424]; benzo[a]pyrene diol epoxide I [PMID 26238291]; beta-naphthoflavone [PMID 32858204]; bis(2-chloroethyl) sulfide [PMID 25102026]; bisphenol A [PMID 30951980, 31601247, 32145629, 36232920]; carbamazepine [PMID 25979313]; chloropicrin [PMID 26352163]; cisplatin [PMID 19561079, 27594783]; copper(II) sulfate [PMID 19549813]; cyclosporin A [PMID 20106945, 25562108]; cytarabine [PMID 21198554]; dorsomorphin [PMID 27188386]; doxorubicin [PMID 29803840]; entinostat [PMID 26272509]; formaldehyde [PMID 17938736, 20655997].
TENT5A is affected by fulvestrant [PMID 31601247]; hydralazine [PMID 17183730]; hydrogen peroxide [PMID 18951874, 20044591]; leflunomide [PMID 24136188, 28988120]; methylisothiazolinone [PMID 31629900]; methylmercury chloride [PMID 23103053, 28001369]; niclosamide [PMID 36318118]; ozone [PMID 32699268]; paracetamol [PMID 21420995]; phenylmercury acetate [PMID 27188386]; progesterone [PMID 21795739]; quercetin [PMID 21632981]; silicon dioxide [PMID 25351596]; sodium arsenite [PMID 22714537, 34032870]; sunitinib [PMID 31533062]; temozolomide [PMID 31758290]; torcetrapib [PMID 23228038]; trichostatin A [PMID 24935251, 26272509, 27188386, 28542535]; tris(2-butoxyethyl) phosphate [PMID 29024780]; urethane [PMID 28818685]; valproic acid [PMID 17183730, 19101580, 24935251, 25979313, 26272509, 28001369 and 1 more]; volatile organic compound [PMID 32699268].